# E2F4 (E2F transcription factor 4)

Organism: Homo sapiens
Source: CollecTRI2
Regulator class: DNA-binding transcription factor
Content: signed links from curated resources and from text mining of abstracts (ExTRI2); counts in brackets are statements of an increase or a decrease

Activated targets (55):
- MAP1LC3B (microtubule associated protein 1 light chain 3 beta): ExTRI2; PMID 18830406
- RBL1 (RB transcriptional corepressor like 1): ExTRI2, TFactS, DoRothEA_A (2 up, 0 down); PMID 17531812, 9780003, 10366563
- CDKN1B (cyclin dependent kinase inhibitor 1B): TFactS, NTNU Curated (2 up, 0 down); PMID 15713665, 21311680
- CCNE1 (cyclin E1): ExTRI2, NTNU Curated; PMID 10756032, 37506248
- UNG (uracil DNA glycosylase): ExTRI2, DoRothEA_A; PMID 15590326
- NOLC1 (nucleolar and coiled-body phosphoprotein 1): ExTRI2 (2 up, 0 down); PMID 9780003, 36883841, 29987913
- FBXO43 (F-box protein 43): ExTRI2; PMID 18439978
- MIR449A (microRNA 449a): ExTRI2; PMID 31068677
- NPAT (nuclear protein, coactivator of histone transcription): TFactS, DoRothEA_A (2 up, 0 down); PMID 12665581
- BBC3 (BCL2 binding component 3): ExTRI2; PMID 17656449
- POLE3 (DNA polymerase epsilon 3, accessory subunit): TFactS; PMID 16403426
- CP (ceruloplasmin): ExTRI2; PMID 34975318
- SLC2A13 (solute carrier family 2 member 13): DoRothEA_A; PMID 22951020
- MAPK14 (mitogen-activated protein kinase 14): ExTRI2; PMID 37479052
- RIPK1 (receptor interacting serine/threonine kinase 1): ExTRI2; PMID 17656449
- DCTN6 (dynactin subunit 6): ExTRI2; PMID 21311680
- MCM5 (minichromosome maintenance complex component 5): TFactS, DoRothEA_A (2 up, 0 down); PMID 11799067, 17531812
- HCFC1 (host cell factor C1): TRRUST, DoRothEA_A (2 up, 0 down); PMID 14532282
- ABCB10 (ATP binding cassette subfamily B member 10): ExTRI2; PMID 25220178
- FBXO5 (F-box protein 5): ExTRI2, TFactS, NTNU Curated, DoRothEA_A (4 up, 0 down); PMID 18439978, 17531812
- POLD1 (DNA polymerase delta 1, catalytic subunit): TFactS, DoRothEA_A (2 up, 0 down); PMID 11799067, 17531812
- MAPK8 (mitogen-activated protein kinase 8): ExTRI2; PMID 17656449
- TPX2 (TPX2 microtubule nucleation factor): ExTRI2 (3 up, 0 down); PMID 32239565
- CDC25A (cell division cycle 25A): ExTRI2, TFactS, NTNU Curated, DoRothEA_A (3 up, 2 down); PMID 11799067, 9858615, 11313986, 10982822
- FGFR2 (fibroblast growth factor receptor 2): ExTRI2, NTNU Curated (2 up, 0 down); PMID 12944911
- DTL (denticleless E3 ubiquitin protein ligase adapter): ExTRI2, NTNU Curated (2 up, 0 down); PMID 18213392
- BCL2 (BCL2 apoptosis regulator): ExTRI2; PMID 11559537
- TK1 (thymidine kinase 1): TFactS, DoRothEA_A (2 up, 0 down); PMID 11799067, 17531812
- MCM7 (minichromosome maintenance complex component 7): TFactS, GEREDB, DoRothEA_A (3 up, 0 down); PMID 14990995, 17531812
- PIM1 (Pim-1 proto-oncogene, serine/threonine kinase): ExTRI2; PMID 37506248
- GLI4 (GLI family zinc finger 4): ExTRI2; PMID 35838496
- CDKN2C (cyclin dependent kinase inhibitor 2C): ExTRI2, TFactS, DoRothEA_A (2 up, 0 down); PMID 12077144
- ASF1B (anti-silencing function 1B histone chaperone): TFactS, DoRothEA_A (2 up, 0 down); PMID 17328667
- GSDMD (gasdermin D): ExTRI2; PMID 33609534
- RELA (RELA proto-oncogene, NF-kB subunit): ExTRI2 (2 up, 0 down); PMID 35838496
- FANCC (FA complementation group C): ExTRI2, DoRothEA_A; PMID 33073500
- GMNN (geminin DNA replication inhibitor): TFactS, GEREDB, DoRothEA_A (3 up, 0 down); PMID 14990995
- CDT1 (chromatin licensing and DNA replication factor 1): TFactS, GEREDB, DoRothEA_A (3 up, 0 down); PMID 14990995, 17531812
- CCND1 (cyclin D1): TRRUST, TFactS, NTNU Curated, DoRothEA_A (3 up, 0 down); PMID 9584162, 7929342, 10594784
- JUN (Jun proto-oncogene, AP-1 transcription factor subunit): TFactS, DoRothEA_A (2 up, 0 down); PMID 11799067
- POU5F1 (POU class 5 homeobox 1): ExTRI2; PMID 31933929
- CDK1 (cyclin dependent kinase 1): ExTRI2, HTRI, TFactS, NTNU Curated, DoRothEA_A (3 up, 7 down); PMID 17531812, 17671431, 11799067, 17121828, 11032828, 15510213, 8524257, 19414386
- CDCA7 (cell division cycle associated 7): ExTRI2, TFactS, NTNU Curated, DoRothEA_A (3 up, 0 down); PMID 16580749, 17531812
- CCNA2 (cyclin A2): ExTRI2, NTNU Curated, DoRothEA_A (4 up, 1 down); PMID 15448153, 17121828, 21311680, 17531812, 34527129, 19562678, 9662327, 15718499 and 2 more
- MCM8 (minichromosome maintenance 8 homologous recombination repair factor): ExTRI2, GEREDB, DoRothEA_A (4 up, 0 down); PMID 16325355, 17531812, 37349788
- E2F2 (E2F transcription factor 2): GEREDB, DoRothEA_A; PMID 9149906, 15718499, 17531812, 21247883
- FAS (Fas cell surface death receptor): ExTRI2; PMID 17656449
- MAP3K5 (mitogen-activated protein kinase kinase kinase 5): ExTRI2, HTRI, TRRUST, TFactS, DoRothEA_A (2 up, 0 down); PMID 16512785
- BAX (BCL2 associated X, apoptosis regulator): ExTRI2; PMID 17656449
- AKT1 (AKT serine/threonine kinase 1): ExTRI2; PMID 37506248
- TP53 (tumor protein p53): ExTRI2, TFactS (2 up, 1 down); PMID 23706820, 17656449
- CDCA4 (cell division cycle associated 4): ExTRI2, HTRI, TFactS, GEREDB, DoRothEA_A (3 up, 0 down); PMID 16984923
- MAP1LC3A (microtubule associated protein 1 light chain 3 alpha): ExTRI2 (2 up, 0 down); PMID 20479004
- CDC6 (cell division cycle 6): HTRI, TFactS, DoRothEA_A (2 up, 0 down); PMID 17531812, 17671431, 11799067
- CDCA3 (cell division cycle associated 3): ExTRI2 (2 up, 0 down); PMID 34335934

Repressed targets (62):
- EZH2 (enhancer of zeste 2 polycomb repressive complex 2 subunit): ExTRI2 (0 up, 3 down); PMID 32308561, 29445179, 26370511
- PLK1 (polo like kinase 1): ExTRI2, TRRUST, NTNU Curated, DoRothEA_A (0 up, 3 down); PMID 17981789, 15105433, 17531812
- ZNF350 (zinc finger protein 350): ExTRI2, NTNU Curated; PMID 20713352
- MNX1 (motor neuron and pancreas homeobox 1): ExTRI2 (1 up, 1 down); PMID 37779874
- PLK4 (polo like kinase 4): ExTRI2, TRRUST, NTNU Curated, DoRothEA_A (0 up, 2 down); PMID 24071582, 17531812
- CDKN2B (cyclin dependent kinase inhibitor 2B): ExTRI2; PMID 23593430
- CCNB1 (cyclin B1): ExTRI2, TRRUST, NTNU Curated, DoRothEA_A (2 up, 2 down); PMID 22508987, 15855772, 17531812
- SOX9 (SRY-box transcription factor 9): ExTRI2; PMID 36204267
- E2F1 (E2F transcription factor 1): ExTRI2, HTRI, TFactS, NTNU Curated, DoRothEA_A (1 up, 6 down); PMID 14576826, 10208422, 10848600, 11313936, 22475873, 9780003
- CDKN1A (cyclin dependent kinase inhibitor 1A): ExTRI2, NTNU Curated (3 up, 2 down); PMID 11032828, 21311680, 19414386, 27270438
- UBE2C (ubiquitin conjugating enzyme E2 C): ExTRI2, HTRI, DoRothEA_A; PMID 17671431, 27129209
- PPARG (peroxisome proliferator activated receptor gamma): ExTRI2, TRRUST, TFactS, SIGNOR, GEREDB, NTNU Curated, DoRothEA_A (0 up, 16 down); PMID 12110166, 15711575, 15895078, 22138333
- KIFBP (kinesin family binding protein): TRRUST, NTNU Curated (0 up, 2 down); PMID 23593430
- PRDM16 (PR/SET domain 16): ExTRI2; PMID 28535373
- DIRAS3 (DIRAS family GTPase 3): ExTRI2, HTRI, TRRUST, TFactS, NTNU Curated, DoRothEA_A (0 up, 11 down); PMID 16158053, 16638845, 16757345, 17230502
- CD86 (CD86 molecule): ExTRI2; PMID 29313809
- MIR497HG (mir-497-195 cluster host gene): ExTRI2; PMID 33363213
- NFKB2 (nuclear factor kappa B subunit 2): ExTRI2, DoRothEA_A; PMID 29313809
- RAD51 (RAD51 recombinase): ExTRI2, HTRI, TRRUST, NTNU Curated, DoRothEA_A (0 up, 8 down); PMID 11799066, 17531812, 20133863, 21701264, 17001309, 25110436, 31092693
- DDB1 (damage specific DNA binding protein 1): ExTRI2; PMID 26477308
- IKBKG (inhibitor of nuclear factor kappa B kinase regulatory subunit gamma): DoRothEA_A
- PITX2 (paired like homeodomain 2): ExTRI2; PMID 27270438
- TOPBP1 (DNA topoisomerase II binding protein 1): ExTRI2, TRRUST, DoRothEA_A (0 up, 2 down); PMID 15195143, 17531812
- KATNAL1 (katanin catalytic subunit A1 like 1): DoRothEA_A
- SHH (sonic hedgehog signaling molecule): ExTRI2 (1 up, 1 down); PMID 35173529, 17537963, 19325228
- RB1 (RB transcriptional corepressor 1): ExTRI2, TFactS, NTNU Curated, Pavlidis2021, DoRothEA_A (1 up, 2 down); PMID 16738312, 17531812, 9780003
- BUB1B (BUB1 mitotic checkpoint serine/threonine kinase B): ExTRI2; PMID 23632482
- DHFR (dihydrofolate reductase): ExTRI2, TFactS, NTNU Curated, DoRothEA_A (1 up, 2 down); PMID 11158299, 34601503, 9121444
- DUSP2 (dual specificity phosphatase 2): ExTRI2 (0 up, 2 down); PMID 37479052
- RRM2 (ribonucleotide reductase regulatory subunit M2): TFactS; PMID 14688249
- CDK2 (cyclin dependent kinase 2): ExTRI2, TRRUST, DoRothEA_A (1 up, 1 down); PMID 22447046, 17531812, 34527129, 9780003
- TERT (telomerase reverse transcriptase): NTNU Curated, DoRothEA_A; PMID 12368233
- MAT2A (methionine adenosyltransferase 2A): ExTRI2, TFactS, NTNU Curated (1 up, 2 down); PMID 17317269, 32108965
- CITED2 (Cbp/p300 interacting transactivator with ED-rich tail 2): ExTRI2; PMID 30967472
- P4HA2 (prolyl 4-hydroxylase subunit alpha 2): DoRothEA_A; PMID 22951020, 17531812
- TBX2 (T-box transcription factor 2): ExTRI2, NTNU Curated (0 up, 2 down); PMID 22002537
- MYC (MYC proto-oncogene, bHLH transcription factor): ExTRI2, TRRUST, NTNU Curated, DoRothEA_A (0 up, 7 down); PMID 17132729, 11689553, 12757710, 17699159, 24573694, 16776654, 11279041, 12150900
- PPARGC1A (PPARG coactivator 1 alpha): ExTRI2, NTNU Curated (0 up, 2 down); PMID 20713602, 36933392
- MYBL2 (MYB proto-oncogene like 2): ExTRI2, NTNU Curated, DoRothEA_A (1 up, 2 down); PMID 8806697, 17531812, 24828495, 8760872
- MYB (MYB proto-oncogene, transcription factor): ExTRI2, TFactS; PMID 24828495
- VHL (von Hippel-Lindau tumor suppressor): ExTRI2, DoRothEA_A (0 up, 2 down); PMID 30053437
- PARP1 (poly(ADP-ribose) polymerase 1): ExTRI2 (0 up, 2 down); PMID 31391118, 28842672, 29622785
- MCM10 (minichromosome maintenance 10 replication initiation factor): ExTRI2, TRRUST, DoRothEA_A (0 up, 2 down); PMID 15195143
- SMURF2 (SMAD specific E3 ubiquitin protein ligase 2): ExTRI2 (0 up, 2 down); PMID 37795602
- FGFR1 (fibroblast growth factor receptor 1): NTNU Curated (0 up, 4 down); PMID 15811856, 15580623, 21655096
- IL17RE (interleukin 17 receptor E): ExTRI2; PMID 29313809
- CXCR1 (C-X-C motif chemokine receptor 1): ExTRI2; PMID 29313809
- ASAH1 (N-acylsphingosine amidohydrolase 1): ExTRI2; PMID 25853898
- ESR1 (estrogen receptor 1): ExTRI2, NTNU Curated (1 up, 2 down); PMID 12789259, 20946668
- PTGDR (prostaglandin D2 receptor): ExTRI2; PMID 9199321
- RAD17 (RAD17 checkpoint clamp loader component): ExTRI2 (1 up, 1 down); PMID 25650659
- FBN2 (fibrillin 2): TFactS; PMID 19142862
- SOX2 (SRY-box transcription factor 2): ExTRI2; PMID 23217425
- TP73 (tumor protein p73): ExTRI2, NTNU Curated (0 up, 2 down); PMID 12789260
- TTK (TTK protein kinase): ExTRI2, HTRI, TRRUST, GEREDB, DoRothEA_A (0 up, 4 down); PMID 11799066, 17981789
- BIRC5 (baculoviral IAP repeat containing 5): HTRI, TRRUST, SIGNOR, NTNU Curated, DoRothEA_A (0 up, 4 down); PMID 17531812, 17671431, 18504435
- CCNB2 (cyclin B2): ExTRI2, NTNU Curated (0 up, 2 down); PMID 12771133
- XPC (XPC complex subunit, DNA damage recognition and repair factor): ExTRI2, NTNU Curated (0 up, 3 down); PMID 19644500, 26565512, 26477308
- KLF5 (KLF transcription factor 5): ExTRI2; PMID 35298636
- LUC7L (LUC7 like): DoRothEA_A
- BRCA1 (BRCA1 DNA repair associated): ExTRI2, HTRI, TRRUST, TFactS, NTNU Curated, DoRothEA_A (3 up, 13 down); PMID 17531812, 17106239, 20818429, 20133863, 21701264, 23108140, 17001309, 25650659 and 2 more
- MCL1 (MCL1 apoptosis regulator, BCL2 family member): NTNU Curated (0 up, 3 down); PMID 11896585

Targets with no sign in the literature, given a positive sign by the database's default rules (221):
- FSHR: ExTRI2, NTNU Curated; PMID 11883315
- ANAPC15: HTRI, DoRothEA_A; PMID 11799066, 17531812
- SUZ12 (SUZ12 polycomb repressive complex 2 subunit): DoRothEA_A; PMID 17531812
- CSE1L: DoRothEA_A
- CYP27B1: HTRI, DoRothEA_A; PMID 11799066
- NDC80: DoRothEA_A; PMID 17531812
- C5orf22: HTRI; PMID 17531812, 11799066
- RIPK2: DoRothEA_A; PMID 17531812
- VARS2: DoRothEA_A
- TRAF2: DoRothEA_A
- HMMR: DoRothEA_A
- TMPO: DoRothEA_A
- ORC1: DoRothEA_A
- BARD1: DoRothEA_A; PMID 17531812
- CENPO: HTRI, DoRothEA_A; PMID 17531812, 11799066
- HLTF (helicase like transcription factor): DoRothEA_A; PMID 17531812
- XRCC1: ExTRI2; PMID 19031698
- VPS4A: DoRothEA_A
- CFAP20: DoRothEA_A; PMID 17531812
- ALDH5A1: DoRothEA_A
- HDAC1: ExTRI2; PMID 28657656
- H2BC11: HTRI; PMID 11799066
- LTBP4 (latent transforming growth factor beta binding protein 4): ExTRI2, TRRUST, NTNU Curated; PMID 23741501
- ACTR5: DoRothEA_A
- IFNAR2: DoRothEA_A
- CREG1: DoRothEA_A
- NUCLEOLIN (nucleolin multifunctional protein): DoRothEA_A
- FOXM1: DoRothEA_A; PMID 17531812
- POLD2: DoRothEA_A
- PKN2: DoRothEA_A
- YWHAH: DoRothEA_A
- WEE1 (WEE1 G2 checkpoint kinase): DoRothEA_A; PMID 17531812
- UMPS: DoRothEA_A
- PARK7: DoRothEA_A; PMID 21247883
- HNRNPD: DoRothEA_A
- FOXD3: HTRI; PMID 11799066
- CAV1 (caveolin 1): TFactS, DoRothEA_A
- GADD45A: DoRothEA_A
- CDKN1C: ExTRI2; PMID 28657656
- H3C2 (H3 clustered histone 2): HTRI; PMID 11799066
- E2F8: DoRothEA_A
- PEG10: TRRUST; PMID 18625225
- KLHL21: DoRothEA_A; PMID 21247883
- PRC1: DoRothEA_A; PMID 17531812
- HSP90B1: TFactS
- ATG2A: ExTRI2; PMID 35253629
- RPS8: DoRothEA_A; PMID 17531812
- DUOX2: HTRI; PMID 11799066
- COL5A2: ExTRI2; PMID 23167388
- H2AC11: HTRI; PMID 11799066
- BCL11A: DoRothEA_A
- EIF2B2: DoRothEA_A
- BACH1: DoRothEA_A
- MT1G: HTRI; PMID 15735762
- DERL2: DoRothEA_A
- CIB2: DoRothEA_A
- SMARCA4: DoRothEA_A
- ADARB1: DoRothEA_A; PMID 17531812
- SMARCA5: HTRI, DoRothEA_A; PMID 11799066
- GABPA: DoRothEA_A
- TRMT13: HTRI; PMID 11799066, 17531812
- LIN54: TRRUST, DoRothEA_A; PMID 19725879
- EPAS1: HTRI, DoRothEA_A; PMID 11799066, 17531812
- NFE2L2: ExTRI2; PMID 36933392
- TOP1: TFactS, DoRothEA_A; PMID 17531812
- SFPQ: DoRothEA_A; PMID 21247883
- H4C14: HTRI; PMID 17531812, 11799066
- METTL3: DoRothEA_A; PMID 17531812
- TMEM126B (transmembrane protein 126B): HTRI; PMID 11799066, 17531812
- E2F3: DoRothEA_A; PMID 17531812
- MSH2: DoRothEA_A
- ANLN: DoRothEA_A
- SLC25A14: DoRothEA_A; PMID 17531812
- KHDRBS1: DoRothEA_A; PMID 21247883
- GPANK1: DoRothEA_A
- MIMS2: DoRothEA_A
- RRM1: HTRI, DoRothEA_A; PMID 17531812, 17671431
- HMGN2: DoRothEA_A; PMID 21247883
- RFC2: DoRothEA_A
- DNMT1: ExTRI2; PMID 28657656
- DHPS: HTRI, DoRothEA_A; PMID 11799066
- SMC2: DoRothEA_A; PMID 17531812
- MLH1: DoRothEA_A; PMID 17531812
- DDX11: HTRI, DoRothEA_A; PMID 17531812, 11799066
- SP1: DoRothEA_A; PMID 17531812
- SS18L1 (SS18L1 subunit of BAF chromatin remodeling complex): DoRothEA_A
- RPA3: HTRI, DoRothEA_A; PMID 11799066, 17531812
- PDXK: DoRothEA_A
- SMC4: DoRothEA_A; PMID 17531812
- POLA2: DoRothEA_A; PMID 17531812
- POLA1: TFactS
- THOP1: DoRothEA_A
- GINS1: DoRothEA_A
- HAGHL: DoRothEA_A
- MYCN: TFactS
- PTGS2: DoRothEA_A
- TYMS: HTRI, DoRothEA_A; PMID 11799066
- OGFR: DoRothEA_A
- EIF4H: DoRothEA_A
- PPIA: DoRothEA_A
- TFAM: DoRothEA_A
- CUX1: TRRUST, DoRothEA_A; PMID 18347061, 17531812
- VCP: DoRothEA_A
- YBX3 (Y-box binding protein 3): HTRI, DoRothEA_A; PMID 11799066
- CDC37L1: DoRothEA_A
- PDXP: DoRothEA_A
- PIM2 (Pim-2 proto-oncogene, serine/threonine kinase): DoRothEA_A
- CKS2: ExTRI2, TFactS, DoRothEA_A; PMID 17531812, 35693634
- EFHC1 (EF-hand domain containing 1): HTRI; PMID 11799066
- ALG5: HTRI; PMID 11799066
- TSNAX: DoRothEA_A
- OIP5: HTRI; PMID 17531812, 11799066
- PRIM2: DoRothEA_A
- SKP1: DoRothEA_A
- CHEK1: DoRothEA_A; PMID 17531812
- PRPSAP1: DoRothEA_A; PMID 17531812
- ZNF267: DoRothEA_A
- DUT (deoxyuridine triphosphatase): DoRothEA_A
- NAP1L4: DoRothEA_A; PMID 17531812
- UXT: HTRI, DoRothEA_A; PMID 11799066
- SRSF8: DoRothEA_A
- STMN1: ExTRI2, NTNU Curated, DoRothEA_A; PMID 12446714, 17531812, 21247883
- POLR2D: DoRothEA_A
- POLE2: DoRothEA_A; PMID 17531812
- ID3: DoRothEA_A; PMID 17531812, 21247883
- LGALS1: DoRothEA_A
- PCNT: DoRothEA_A; PMID 17531812
- GAS2L1: HTRI; PMID 11799066
- SLC44A4: DoRothEA_A
- RABIF: DoRothEA_A
- CENPE: ExTRI2, DoRothEA_A; PMID 23167388
- CUTC: DoRothEA_A
- APRT: DoRothEA_A
- XRCC2: DoRothEA_A; PMID 17531812
- MFAP1: HTRI, DoRothEA_A; PMID 17531812, 11799066
- TRAF1: ExTRI2; PMID 24952347
- BUB3: DoRothEA_A; PMID 17531812
- RPS6: DoRothEA_A
- SLC35F6: DoRothEA_A; PMID 17531812
- SRRM2: DoRothEA_A
- MKI67: DoRothEA_A; PMID 17531812
- AKR7A2 (aldo-keto reductase family 7 member A2): DoRothEA_A; PMID 21247883
- DLEU1 (deleted in lymphocytic leukemia 1): HTRI, DoRothEA_A; PMID 11799066, 17531812
- DBF4: DoRothEA_A
- MAP3K7: DoRothEA_A; PMID 17531812
- SIRPA: DoRothEA_A
- GNAS: DoRothEA_A
- STAM: DoRothEA_A
- PGRMC1: HTRI, DoRothEA_A; PMID 11799066
- CDC27: ExTRI2; PMID 28657656
- MCM3: DoRothEA_A; PMID 17531812
- SLC25A4 (solute carrier family 25 member 4): DoRothEA_A
- ITGB3BP (integrin subunit beta 3 binding protein): DoRothEA_A
- FANCD2: HTRI; PMID 11799066, 17531812
- MBP: DoRothEA_A
- MAPRE1: DoRothEA_A
- FEN1: DoRothEA_A; PMID 17531812
- NUSAP1: HTRI, DoRothEA_A; PMID 11799066
- HMGB1: DoRothEA_A; PMID 17531812
- CTH: DoRothEA_A
- SRPRA (SRP receptor subunit alpha): DoRothEA_A
- AR: TRRUST; PMID 22508987
- NFE2L1: DoRothEA_A; PMID 17531812
- DROSHA (drosha ribonuclease III): HTRI, DoRothEA_A; PMID 11799066
- KLF10: DoRothEA_A
- SKA2: HTRI; PMID 11799066
- SAYSD1: DoRothEA_A
- ULK2: ExTRI2; PMID 35253629
- PIGQ: DoRothEA_A
- MCM6: DoRothEA_A
- BORA: HTRI, DoRothEA_A; PMID 15033491, 17531812
- MAP3K14: ExTRI2; PMID 36945490, 37567906
- H2AZ1: TFactS
- PCSK1N: HTRI; PMID 11799066
- H2AC4: HTRI; PMID 11799066
- PLCG1: DoRothEA_A
- H2AC18: TFactS
- CALM1 (calmodulin 1): TFactS, DoRothEA_A; PMID 17531812
- WDR76: HTRI, DoRothEA_A; PMID 17531812, 11799066
- SLCO4A1: DoRothEA_A
- RFC3: DoRothEA_A; PMID 17531812
- REL: DoRothEA_A
- HMGB3: DoRothEA_A
- PLSCR1 (phospholipid scramblase 1): DoRothEA_A
- ACTG1: DoRothEA_A; PMID 17531812
- RPS4X (ribosomal protein S4 X-linked): DoRothEA_A
- KDM6A: DoRothEA_A
- SNCA: ExTRI2; PMID 29662651
- CDC45: TFactS, DoRothEA_A
- SH3BGR: DoRothEA_A
- MAD2L1: DoRothEA_A; PMID 17531812
- SUV39H1: DoRothEA_A
- ZFP36L1: DoRothEA_A; PMID 17531812
- RFC4: DoRothEA_A; PMID 17531812
- PRKCSH: DoRothEA_A
- PRR11: HTRI, DoRothEA_A; PMID 11799066
- CDC25C: HTRI, DoRothEA_A; PMID 11799066
- TOP2A (DNA topoisomerase II alpha): DoRothEA_A
- PCNA: ExTRI2, HTRI, DoRothEA_A; PMID 17671431, 17121828
- RAD54L: ExTRI2, DoRothEA_A; PMID 17121828
- USP25: DoRothEA_A
- NEK2 (NIMA related kinase 2): DoRothEA_A; PMID 17531812
- MTHFD1: HTRI, DoRothEA_A; PMID 17531812, 11799066
- INSIG1: DoRothEA_A; PMID 17531812
- AURKB: TRRUST, DoRothEA_A; PMID 15033491, 17531812
- RBBP5: HTRI, DoRothEA_A; PMID 11799066, 17531812
- EXOSC9: DoRothEA_A; PMID 17531812
- RPL23A (ribosomal protein L23a): DoRothEA_A
- FDFT1: DoRothEA_A; PMID 17531812
- MYCL: DoRothEA_A
- NASP: HTRI, DoRothEA_A; PMID 11799066
- RPS15: DoRothEA_A
- H2BC21: TFactS
- TFRC: DoRothEA_A
- RECQL: HTRI, DoRothEA_A; PMID 11799066
- CALR: DoRothEA_A
- GNPTG: DoRothEA_A
- CBX5: HTRI, DoRothEA_A; PMID 17531812, 11799066
- GTF2H4: HTRI; PMID 11799066
- FST: DoRothEA_A
- NXT1: DoRothEA_A
